L-glutamate biosynthesis II

Organisms with evidence: Homo sapiens
Source: MetaCyc

Reactions in order:
1. NAD(P)H + 2-oxoglutarate + ammonium + H+ <=> NAD(P)+ + H2O + L-glutamate (EC 1.4.1.3; GLUTAMATE-DEHYDROGENASE-NADP+-RXN)
   enzyme: glutamate dehydrogenase [Homo sapiens], encoded by GLUD2 (P49448); located in mitochondrion
   enzyme: glutamate dehydrogenase [Homo sapiens], encoded by GLUD1 (P00367); inhibited by GTP; located in mitochondrion
   enzyme: glutamate dehydrogenase [Solanum lycopersicum], encoded by GDH1 (P93541)
   enzyme: glutamate dehydrogenase [Thermotoga maritima], encoded by gdh

Genes (4): GLUD2, GLUD1, GDH1, gdh

Identifier: GLUTAMATE-SYN2-PWY
Pathway class: L-glutamate Biosynthesis
Expected taxonomic range: Opisthokonta; Bacteria; Archaea
References: PMID 10898944

Summary:
Glutamate is biosynthesized in the mitochondrion from the tricarboxylic acid (TCA) cycle intermediate α-ketoglutarate. As shown in this pathway, glutamate dehydrogenase NAD(P)+ produces glutamate by reductive amination of α-ketoglutarate with ammonia. Glutamate is a precursor of proline, ornithine, arginine and glutamine [Salway04, Voet04].

Other reactions of glutamate biosynthesis are also found. In bacteria, glutamate dehydrogenase and glutamate synthase are both involved in ammonia assimilation. Glutamate synthase (NADPH) (see pathway L-glutamate biosynthesis I) is widespread in bacteria and is utilized at low concentrations of ammonia. Glutamate dehydrogenase (NADP+) (see pathway L-glutamate biosynthesis III) does not appear to operate when ammonia is scarce [Gottschalk86]. In fungi and plants, glutamate synthase (NADH) is also involved in ammonia assimilation (see pathway L-glutamate biosynthesis IV). Plants and cyanobacteria [PMID 10898944] can use a ferredoxin-dependent glutamate synthase (see pathway L-glutamate biosynthesis V).
